Ortholog: ATP-binding cassette, subfamily C, bacterial LapB
KEGG ortholog K12541
Symbol: lapB

## Pathways
- ABC transporters (map02010)

## Functional classification
- KEGG Orthology (KO) > Brite Hierarchies > Protein families: signaling and cellular processes > Transporters
- KEGG Orthology (KO) > Brite Hierarchies > Protein families: signaling and cellular processes > Secretion system
- Transporters > ABC transporters, eukaryotic type > ABCC (CFTR/MRP) subfamily > ABCC-BAC subgroup
- Secretion system > Type I secretion system > Adhesin protein transporter

## Genes in model organisms
- Pseudomonas aeruginosa PAO1: PA1876

## Cross-references
- COG: COG2274
- TC: 3.A.1.109

## References
- Hinsa SM et al. Transition from reversible to irreversible attachment during biofilm formation by Pseudomonas fluorescens WCS365 requires an ABC transporter and a large secreted protein. Mol Microbiol 49:905-18 (2003) doi:10.1046/j.1365-2958.2003.03615.x
- Zhang L and Mah TF. Involvement of a novel efflux system in biofilm-specific resistance to antibiotics. J Bacteriol 190:4447-52 (2008) doi:10.1128/JB.01655-07
